duloxetine
Type: synthetic organic, approved drug

Targets:
5-HT2A receptor [HTR2A] (antagonist; pKi 6.3; human; PMID 11750180)
5-HT2C receptor [HTR2C] (antagonist; pKi 6.0; human; PMID 11750180)
5-HT6 receptor [HTR6] (antagonist; pKi 6.4; human; PMID 11750180)
NET [SLC6A2] (inhibitor, inhibition; pKi 8.2; human; PMID 23084899)
SERT [SLC6A4] (inhibitor, inhibition; pKi 8.3; human; PMID 18387300)
zinc finger CCCH-type containing 14 [ZC3H14] (inhibitor, binding; human; PMID 32589834)